(S)-2-methylamino-1-phenylpropan-1-one (cpd38697) in ModelSEED biochemistry

formula C10H14NO, charge 1; SMILES C[NH2+][C@@H](C)C(=O)c1ccccc1; InChIKey LPLLVINFLBSFRP-QMMMGPOBSA-O

Synonyms: (2S)-2-(methylamino)-1-phenylpropan-1-one; (2S)-N-methyl-1-oxo-1-phenylpropan-2-aminium; (S)-2-(methylamino)-1-phenylpropan-1-one; (S)-N-methylcathinone; (S)-methcathinone; (S)-N-methyl-1-oxo-1-phenylpropan-2-aminium; methyl-[(2S)-1-oxo-1-phenylpropan-2-yl]azanium

MetaCyc CPD-22735; ChEBI 145731

Formed in:
- NAD + (+)-Pseudoephedrine <=> NADH + H+ + (S)-2-methylamino-1-phenylpropan-1-one (rxn55250)
- NAD + Ephedrine <=> NADH + H+ + (S)-2-methylamino-1-phenylpropan-1-one (rxn55251)
- S-Adenosyl-L-methionine + Cathinone <=> S-Adenosyl-homocysteine + H+ + (S)-2-methylamino-1-phenylpropan-1-one (rxn59567)